STOM
Organism: Homo sapiens

Complexes listed under this subunit:
- 4.1 complex: SLC4A1, GYPC, SLC2A1, EPB41, STOM, ADD1, ADD2 [SIGNOR]